Possible Homo sapiens genes, matched automatically to the figure's text: PGP, PC, PI3

Caption: Predicted lipid synthesis pathways of phospholipids in E. histolytica. Blue lines: steps catalyzed by enzymes reported in KEGG database. Red lines: enzymes found by proteomics or transcriptomics analyses with inferred function. Pink lines: enzymes previously reported. Dotted black lines: enzymes not found in genome database. Abbreviations in blue: compounds up taken from the medium. Abbreviations in green: phospholipids not yet identified. PE biosynthesis: ethanolamine is phosphorylated by ethanolamine kinases (1) and activated by ethanolamine phosphate cytidyl-transferase (2). CDP-ethanolamine is transferred to diacylglycerol by ethanolamine phosphotransferase (3) to produce PC and PE. PE, methylated by phosphoethanolamine N-methyltransferase (4), produce PC. SM, catabolized by sphingomyelinases (SMA) (5), produce phosphocholine, which follows the Kennedy pathway. PS is synthesized from PE by PS synthase 2 (6). PI(4)P and PI(3)P are produced from IP by the action of type III EhPI(4)K and EhPI3K respectively (7). PI(3,5)P2 is generated from PI(3)P by the action of EhPIPKIII (8). PI(4,5)P2 is produced from PI(4)P by EhPIPKI (9). EhPI3KC1 (10) produces PI(3,4,5)P3 from PI(4,5)P2. Enzymes involved in the production of PG were not detected in E. histolytica genome. PL, AT, and TA enzymes (11) produce LBPA from PG. Cardiolipin is produced from PG or PE by synthase CMP-forming (12) and phospholipase D respectively (13). In sphingolipid metabolism, the enzymes involved are SPT (14), Cer S and its orthologs LAG family proteins (15) are involved in the production of ceramides, which can be transformed in complex SL by SL synthase (16). ASM participate in the ceramide's synthesis by the hydrolysis SM (17). Enzymes involved in fatty acid synthesis pathway were not detected in amoeba genome. Four putative enzymes that participate in the fatty acid elongation cycle: 3-ketoacyl-CoA (18), very-long-chain 3-oxoacyl CoA reductase (19), very-long-chain-3-hydroxyl-CoA dehydratase (20), and very-long-chain enoyl-CoA reductase (21). AcetylCoA, Acetyl coenzyme A; PA, Phosphatidic acid; etn, ethanolamine; CDP-, Cytidine diphosphate; cho, choline; -P, phosphorous; PC, phosphatidylcholine; PE, phosphatidylethanolamine; PS, phosphatidylserine; PG, phosphatidylglycerol; PI, phosphatidylinositol; (PI(4,5)P2, PI(3,5)P2), phosphatidylinositol bi-phosphate; (PI(3,4,5)P3), phosphatidylinositol (3,4,5) tri-phosphate; CL, cardiolipin; LBPA, lysobisphosphatidic acid; SM, sphingomyelin; PIPK, phosphatidylinositol phosphate kinases; AT, acyltransferases; TA, transacylases; PL, phospholipases; SPT, serine palmitoyl transferase; Cer S, ceramide synthase; LAG, longevity-assurance; ASM, acid sphingomyelinases (Husain et al., ; Sharma et al., ).
Paper: Lipids in Entamoeba histolytica: Host-Dependence and Virulence Factors. Silvia Castellanos-Castro, et al. Front Cell Infect Microbiol. 2020;10:75. PMC7075943, F1
Pathway figure: Predicted lipid synthesis pathways of phospholipids in E
